MNXR116953: RXN-11449.c

Reaction: 4-sinapoyloxybutylglucosinolate + CoA = 4-hydroxybutylglucosinolate + (E)-sinapoyl-CoA
Mass and charge balanced.
Compounds:
- 4-sinapoyloxybutylglucosinolate (MNXM14795; metacycM:CPD-12422), C22H30NO14S2, charge -1, SMILES COC1=CC(/C=C/C(=O)OCCCC/C(=N/OS(=O)(=O)[O-])S[C@@H]2O[C@H](CO)[C@@H](O)[C@H](O)[C@H]2O)=CC(OC)=C1O
- CoA (MNXM727276; chebi:57287), C21H32N7O16P3S, charge -4, SMILES CC(C)(COP(=O)([O-])OP(=O)([O-])OC[C@H]1O[C@@H](N2C=NC3=C2N=CN=C3N)[C@H](O)[C@@H]1OP(=O)([O-])[O-])[C@@H](O)C(=O)NCCC(=O)NCCS
- 4-hydroxybutylglucosinolate (MNXM8144; metacycM:CPDQT-274), C11H20NO10S2, charge -1, SMILES O=S(=O)([O-])O/N=C(/CCCCO)S[C@@H]1O[C@H](CO)[C@@H](O)[C@H](O)[C@H]1O
- (E)-sinapoyl-CoA (MNXM953; chebi:57393), C32H42N7O20P3S, charge -4, SMILES COC1=CC(/C=C/C(=O)SCCNC(=O)CCNC(=O)[C@H](O)C(C)(C)COP(=O)([O-])OP(=O)([O-])OC[C@H]2O[C@@H](N3C=NC4=C3N=CN=C4N)[C@H](O)[C@@H]2OP(=O)([O-])[O-])=CC(OC)=C1O

The same reaction in each source database:
- MetaCyc RXN-11449: 4-hydroxybutylglucosinolate + sinapoyl-CoA => 4-sinapoyloxybutylglucosinolate + coenzyme A
- ModelSEED rxn21839 (RXN-11449.c): Sinapoyl-CoA + 4-hydroxybutylglucosinolate = CoA + 4-sinapoyloxybutylglucosinolate
